Possible Homo sapiens genes, matched automatically to the figure's text: SYK, MYC, SRC, JAK2, BCR, MAX, ELF4

Caption: The interactions between BCR-ABL and MYC in B-cell lymphocytic leukemia with t(9;22). Dashed arrows represent an indirect pathway of action, and thick arrows show the mediator's direct effect. Both mature and immature BCR signaling cascades are able to increase the MYC expression. sIgM signaling increases the MYC mRNA stability, which results in a higher level of MYC, and increase the BCR-ABL expression. BCR-ABL can induce MYC expression. Pre-BCR signaling can increase MYC stability and expression. Inhibitors of these signaling mediators can significantly reduce the activity and expression of MYC
Paper: MYC: a multipurpose oncogene with prognostic and therapeutic implications in blood malignancies. Seyed Esmaeil Ahmadi, et al. J Hematol Oncol. 2021;14:121. PMC8351444, F7
Pathway figure: MYC: a multipurpose oncogene with prognostic and therapeutic implications in blood malignancies
